MetaCyc pathway: biotin-carboxyl carrier protein assembly

8 reactions in ModelSEED biochemistry, ordered through shared intermediates.

1. rxn19236 | acetyl CoA holocarboxylase synthetase | ATP + BIOT + BCCP-monomers <=> PPi + AMP + BCCP-biotin-monomers | EC 6.3.4.15
2. rxn24246 | RXN-7101.c | 2 BCCP-biotin-monomers <=> BCCP-dimers
3. rxn19235 | biotin-carboxyl-carrier-protein:carbon-dioxide ligase (ADP-forming) | ATP + H2CO3 + BCCP-dimers <=> ADP + Phosphate + H+ + Carboxybiotin-BCCP | EC 6.3.4.14
4. rxn26091 | RXN0-5055.c | Acetyl-CoA + Carboxybiotin-BCCP <=> Malonyl-CoA + BCCP-dimers | EC 6.4.1.2
5. rxn42138 | unnamed reaction | ATP + BIOT + BCCP-monomers <=> PPi + AMP + H+ + Biotinylated-MadF-Proteins | EC 6.3.4.11
6. rxn44019 | unnamed reaction | 2 Biotinylated-MadF-Proteins <=> biotin-L-lysine-in-BCCP-dimers
7. rxn46233 | unnamed reaction | ATP + H2CO3 + biotin-L-lysine-in-BCCP-dimers <=> ADP + Phosphate + H+ | EC 6.3.4.14
8. rxn46671 | unnamed reaction | Acetyl-CoA + carboxybiotin-L-lysine-in-BCCP-dimers <=> Malonyl-CoA + biotin-L-lysine-in-BCCP-dimers | EC 2.1.3.15

Classes: Fatty Acid and Lipid Biosynthesis